Organism: Mus musculus (Mouse)

Member: Pirin, gene Pir, UniProt Q9D711, EC 1.13.11.24
  quercetin + O2 = 2-(3,4-dihydroxybenzoyloxy)-4,6-dihydroxybenzoate + CO [RHEA:15381]
  Cofactors: Fe cation
  Location: Nucleus. Cytoplasm
  Function: Transcriptional coregulator of NF-kappa-B which facilitates binding of NF-kappa-B proteins to target kappa-B genes in a redox-state-dependent manner. May be required for efficient terminal myeloid maturation of hematopoietic cells. Has quercetin 2,3-dioxygenase activity (in vitro).
  Evidence for the pathway: by similarity

Pathway: quercetin degradation (flavonoid metabolism) in Mus musculus (Mouse).
